Protein: UBASH3A (ubiquitin associated and SH3 domain containing A)
Species: Homo sapiens
Database: PhosphoSitePlus regulatory sites
Protein type: PHOSPHATASE; Protein phosphatase, tyrosine (non-receptor)
UniProt: P57075

Modified sites with a known effect (1):
- K240 ubiquitylation: LHLTLAHkFYPHHQR | function: receptor internalization, induced; protein degradation; molecular association, regulation; ubiquitination | process: endocytosis, inhibited | protein binding: EGFR (disrupted) | note: Monoubiquitination of Sts1?2 and Hrs affect regulation of cargo sorting | PMID 16429130
